A KEGG ortholog group

Pathways
  Protein export (map03060)

Diseases
  Neutropenic disorders (H00100)

Functional classification
  KEGG Orthology (KO) > Brite Hierarchies > Protein families: signaling and cellular processes > Secretion system
  Secretion system > Sec (secretion) system > Eukaryotic Sec-SRP protein

This ortholog is signal recognition particle subunit SRP68.
KEGG ortholog K03107
Symbol: SRP68

Genes in model organisms
  Homo sapiens (human): SRP68
  Mus musculus (house mouse): Srp68
  Drosophila melanogaster (fruit fly): Srp68
  Caenorhabditis elegans (nematode): srpa-68
  Saccharomyces cerevisiae (budding yeast): SRP68
  Arabidopsis thaliana (thale cress): AT5G61970
  Rattus norvegicus (rat): Srp68
  Danio rerio (zebrafish): srp68
  Schizosaccharomyces pombe (fission yeast): srp68
  Oryza sativa japonica (Japanese rice): 4345269

Cross-references
  TC: 3.A.5.9

References
  Pool MR. Getting to the membrane: how is co-translational protein targeting to the endoplasmic reticulum regulated? Biochem Soc Trans 31:1232-7 (2003) doi:10.1042/bst0311232
  Grotwinkel JT et al. SRP RNA remodeling by SRP68 explains its role in protein translocation. Science 344:101-4 (2014) doi:10.1126/science.1249094
